Horizontal cell fate and cell type formation
Horizontal Cells, the Odd Ones Out in the Retina, Give Insights into Development and Disease. Henrik Boije, et al. Front Neuroanat. 2016;10:77. PMC4949263, F2

Horizontal cell fate and cell type formation. (A) Horizontal cell fate assignment can be regarded as the intersectional population of the independent expression of Ptf1a and Lhx1. (B) The pathway to horizontal cells is linked to amacrine cells by the expression of FoxN4 and Ptf1a while Lhx1 separates the HC lineage from ACs. Isl1 blocks Lhx1 expression to form the axon-less subtypes. AC; amacrine cell, HC; horizontal cell, H1-3; horizontal cell type 1-3, PR; photoreceptor.

Candidate Homo sapiens genes, from OCR of the figure and alias matching: LHX1, PTF1A, WNK3, ISL1, FOXN4
